Automatic matches of the figure's words to Homo sapiens gene names (unchecked): CTSG, RGS7, ESAM, PCK1, EGR2, MED29, ETV1, SERPINF2, VWF, PPBP, POMC, NR3C1, NCOA3, APLNR, IRAK3, TYROBP, SIRPA, CLU, GNAS, INPP5D, PTGDR, SMARCE1, NCOR2, BCL2, PDE10A, ITPKB, ILF2, RXRG, PDE4B, FFAR1, PTGFR, TACR3, ARSB, SMC4, CDC20, CENPT, IRF2, SP100, BACH1, SACS, CENPA, HMMR, CD44, ZWILCH

Caption: Figure 3. The differentially methylated genes in EA interact in three networks. Network 1 is constituted by 35 genes and several key nodes and includes purine metabolism as the most significant pathway. Network 2 is enriched in 6 G-protein-coupled receptors mainly involved in calcium signaling while 15 genes in Network 3 bear the node HMMR, indicating ECM remodeling relation pathways. Known and predicted protein-protein interactions (identified at confidence score > 0.7) are shown. Only the networks with at least one node consisting of more than 3 neighbors are displayed.
Paper: Characteristic DNA methylation profiles in peripheral blood monocytes are associated with inflammatory phenotypes of asthma. Lakshitha P Gunawardhana, et al. Epigenetics. 2014 Sep 1;9(9):1302-1316. PMC4169022, F3
Pathway figure: Characteristic DNA methylation profiles in peripheral blood monocytes are associated with inflammatory phenotypes of asthma
